SynGO synapse annotation of Lrrtm2
GO-CAM causal activity model. Organism: Rattus norvegicus.
Rationale: Fig. 2; LRRTM2 has a pre-synaptogenic activity when transfected in COS cells cocultured with hippocampal neurons Literal: "we measured the amount of synapsin clustering associated with transfected COS cells and not associated with MAP2-positive dendrites to exclude interneuronal synapses. Robust synaptogenic activity was observed for LRRTM2-CFP" 24/5/2017 Pim - Fig.3: non-neuronal cells transfected with LRRTM2-CFP (rat protein) and NMDAR (simulating a postsynaptic neuron) are able to induce presynaptic differentiation of a neuron (detectable glutamate release from SV's) Fig. 4; clustering of synapsin was induced by beads coated with LRRTM2 LRR-AP Literal: "LRRTM2 LRR-AP, was linked via biotinylated anti-myc antibody onto neutravidin beads. Contact of these LRR-APcoated beads with isolated axons of hippocampal neurons induced clustering of synapsin or VGLUT1 at contact sites (Figures 4A and 4B, right panels). Beads coated with the control AP protein did not display synaptogenic activity (Figures 4A and 4B, left panels). Random counts revealed synapsin clustering at 34.1% of LRR-AP bead contacts and only 2.1% of control AP bead contacts (n = 50 fields). The mean synapsin intensity under all LRR-AP beads was 6.3-fold higher than that under control AP beads (p < 0.0001). Clustering of the active zone marker bassoon could also be detected at LRR-AP bead-axon contact sites. In fact, there appeared to be separation between the bassoon-labeled active zone and the VGLUT1-positive vesicle pool, with the active zone most closely apposed to the bead surface (Figure 4B, right panel, inset...". Experimental description: Rat LRRTM2 for overexpression experiments was used Litaral form Supplemental Experimental Procedures "Cloning full-length LRRTMs Full length cDNAs for LRRTMs were made using RT-PCR from p11 rat brain total RNA."

Annotated activities:
1. activity of Lrrtm2 [PMID 19285470]
   part of: regulation of postsynaptic density assembly (occurs in hippocampal mossy fiber to CA3 synapse) [PMID 19285470]
2. activity of Lrrtm2 [PMID 19285470]
   part of: regulation of postsynaptic density assembly (occurs in brain) [PMID 19285470]
3. activity of Lrrtm2 [PMID 19285470]
   part of: regulation of postsynaptic density assembly (occurs in glutamatergic synapse (part of hippocampal formation)) [PMID 19285470]
4. activity of Lrrtm2 [PMID 19285470]
   part of: regulation of postsynaptic density assembly (occurs in Schaffer collateral - CA1 synapse) [PMID 19285470]

Gene products: Lrrtm2